MNXR164270: nicotinate-nucleotide--dimethylbenzimidazole phosphoribosyltransferase

Reaction: 2-methyladenine + nicotinate beta-D-ribonucleotide = 2-methyladenine ribotide phosphate + H(+) + nicotinate
Mass and charge balanced.
Compounds:
- 2-methyladenine (MNXM1100620; metacycM:CPD-18323), C6H7N5, charge 0, SMILES CC1=NC2=C(N=CN2)C(N)=N1
- nicotinate beta-D-ribonucleotide (MNXM1108016; chebi:57502), C11H12NO9P, charge -2, SMILES O=C([O-])C1=CC=C[N+]([C@@H]2O[C@H](COP(=O)([O-])[O-])[C@@H](O)[C@H]2O)=C1
- 2-methyladenine ribotide phosphate (MNXM1364283; metacycM:CPD-20851), C11H14N5O7P, charge -2, SMILES CC1=NC(N)=C2N=CN([C@H]3O[C@H](COP(=O)([O-])[O-])[C@@H](O)[C@H]3O)C2=N1
- H(+) (MNXM1; mnx:PROTON), H, charge 1, SMILES [H+]
- nicotinate (MNXM274; chebi:32544), C6H4NO2, charge -1, SMILES O=C([O-])C1=CN=CC=C1
EC numbers: 2.4.2.21 (nicotinate-nucleotide--dimethylbenzimidazole phosphoribosyltransferase)

The same reaction in each source database:
- MetaCyc RXN-19316: beta-nicotinate D-ribonucleotide + 2-methyladenine => nicotinate + 2-methyladenine ribotide phosphate + H+
- ModelSEED rxn45902: Nicotinate ribonucleotide + 2-methyladenine = H+ + Niacin + 2-methyladenine ribotide phosphate
